An enzyme

[Reaction]
- oxalate + oxidized ferredoxin = 2 CO2 + reduced ferredoxin

[Reactions in KEGG]
- Oxalate + 2 Oxidized ferredoxin <=> 2 CO2 + 2 Reduced ferredoxin + 2 H+ (R09486)

[Substrates]
- oxalate; oxidized ferredoxin

[Products]
- CO2; reduced ferredoxin

Name of this enzyme: oxalate oxidoreductase
EC 1.2.7.10
Class: Oxidoreductases > Acting on the aldehyde or oxo group of donors > With an iron-sulfur protein as acceptor
Systematic name: oxalate:ferredoxin oxidoreductase

[Comment]
- Contains thiamine diphosphate and [4Fe-4S] clusters. Acceptors include ferredoxin and the nickel-dependent carbon monoxide dehydrogenase (EC 1.2.7.4)

[Orthologs]
- oxalate oxidoreductase subunit beta (oorB, K19071)
- oxalate oxidoreductase subunit alpha (oorA, K19070)
- oxalate oxidoreductase subunit delta (oorD, K19072)

[History]
- EC 1.2.7.10 created 2011

[References]
- Daniel SL et al. Oxalate metabolism by the acetogenic bacterium Moorella thermoacetica. FEMS Microbiol Lett 231:39-43 (2004) PMID:14769464
- Pierce E et al. Identification and characterization of oxalate oxidoreductase, a novel thiamine pyrophosphate-dependent 2-oxoacid oxidoreductase that enables anaerobic growth on oxalate. J Biol Chem 285:40515-24 (2010) PMID:20956531
